EC 2.7.11.18: myosin-light-chain kinase (BRENDA) (part 5 of 12)

Metals and ions:
- Ca2+; Gallus gallus, Rattus norvegicus, Bos taurus, Oryctolagus cuniculus, Homo sapiens, Meleagris gallopavo, Ovis aries, Sus scrofa, Limulus sp., Cavia porcellus, Canis lupus familiaris, Mus musculus [Gallagher 1991a, Pires 1974, Nagamoto 1984, Hathaway 1979, Walsh 1982, Walsh 1979, Wolf 1980, Bartelt 1987, Yamazaki 1987, Rogers 1989, Pato 1991, Jinsart 1992, Adelstein 1981, Adelstein 1982, Conti 1991, Nunnally 1985, Leachman 1992, Bailin 1984, Sellers 1984, Ikebe 1992, Jinsart 1991a, Nakanishi 1992, Kigoshi 1990, Higashihara 1989, Nakanishi 1989]
- Ca2+; further papers [Jinsart 1991b, Stull 1986, Sobieszek 1997a, Edwards 1998, Toeroek 1998, Lin 1999, Adachi 2003, Injeti 2008, Borisov 2008]
- Ca2+ (Ca2+ in presence of calmodulin abolishes the inhibition of actin-myosin interaction); Gallus gallus [Okagaki 1999a, Okagaki 1999b, Hayakawa 1999]
- Ca2+ (Ca2+/calmodulin-dependent); Oryctolagus cuniculus [Herring 1990, Takio 1985, Gallagher 1991a]
- Ca2+ (KM: 0.0025 mM); Rattus norvegicus [Bissonnette 1989]
- Ca2+ (Km-value: 0.0003); Sus scrofa [Higashi 1983]
- Ca2+ (MLCK is maximally activated by about 0.001 mM of Ca2+); Rattus norvegicus [Takashima 2009]
- Ca2+ (activates); Homo sapiens, Oryctolagus cuniculus, Gallus gallus, Bos taurus, Mus musculus [Zhu 2003, Xie 2009, Raina 2009, Brown 2010, Shin 2009]
- Ca2+ (activates, dependent on); Homo sapiens [Shimizu 2006]
- Ca2+ (aged enzyme loses Ca2+/calmodulin sensitivity by proteolysis); Bos taurus [Serventi 1986]
- Ca2+ (calcium/calmodulin regulation); Dictyostelium discoideum [Tan 1990]
- Ca2+ (complex formation with calmodulin); Bos taurus [Gao 2003]
- Ca2+ (dependent on); Homo sapiens, Oryctolagus cuniculus, Mus musculus, Gallus gallus, Rattus norvegicus [Dulyaninova 2004, Geguchadze 2004, Ryder 2007, Horman 2008, Feighery 2008, Vilitkevich 2015, Hong 2013, McGinnis 2015, Alcala 2016, Taniguchi 2015]
- Ca2+ (dependent on, activates); Rattus norvegicus, Homo sapiens [Martinsen 2014, Hong 2015, Li 2016]
- Ca2+ (dependent on, antagonizes the binding to actin); Gallus gallus [Nakamura 2008]
- Ca2+ (dependent on, antagonizes the binding to actin, Ca/CaM binds at the Ala796-Ser815 sequence to regulate the kinase activity MLCK); Bos taurus [Nakamura 2008]
- Ca2+ (effect depends on Mg2+ concentration); Oryctolagus cuniculus [Pires 1977]
- Ca2+ (inhibits at higher free concentrations); Bos taurus [Serventi 1986]
- Ca2+ (not); Dictyostelium discoideum [Tan 1990]
- Ca2+ (required); Homo sapiens, Rattus norvegicus, Mus musculus [Zhu 2008, Fajmut 2008, Chen 2014, Burbank 2016, Kamikubo 2020]
- Ca2+ (required for activity); Mus musculus [Zhang 2010]
- Ca2+ (requirement, only in combination with calmodulin); Bos taurus [Serventi 1986]
- Ca2+ (the enzyme is dependent on Ca2+ and calmodulin, the intracellular Ca2+ concentration has regulatory effect, overview); Mus musculus [Mizuno 2008]
- Calcium (calcium-binding protein); Gallus gallus [Collinge 1992]
- Mg2+; Mammalia, eukaryota, Dictyostelium discoideum, Bos taurus, Homo sapiens, Gallus gallus, Oryctolagus cuniculus, Mus musculus, Danio rerio, Rattus norvegicus, Lytechinus pictus, Ovis aries [Kemp 1994, Kemp 1991, Tan 1990, Serventi 1986, Walsh 1979, Geguchadze 2004, Adachi 2003, Tokumitsu 2004, Niggli 2006, Dudnakova 2006, Yang 2006, Behling-Kelly 2007, Ryder 2007, Connell 2006, Seguchi 2007, Tokuoka 2006, Shimizu 2006, Blair 2006, Lucero 2006, Lamprecht 2006, Reynoso 2007, Mizuno 2008, Injeti 2008, Nakamura 2008, Zhou 2008]
- Mg2+; further papers [Chan 2008, Horman 2008, Borisov 2008, Chilcoat 2008, Zhu 2008, Fajmut 2008, Feighery 2008]
- Mg2+ (Km-value: 2 mM); Bos taurus [Bartelt 1987]
- Mg2+ (dependent on); Mus musculus [McGinnis 2015]
- Mg2+ (required); Gallus gallus, Rattus norvegicus, Mus musculus, Homo sapiens [Vilitkevich 2015, Hong 2013, Alcala 2016, Martinsen 2014, Chen 2014, Hong 2015, Li 2016, Taniguchi 2015]
- Mg2+ (requirement, varies with ATP-concentration, MgATP2- is the active substrate); Oryctolagus cuniculus [Pires 1977]
- Zn2+ (dependent on); Mus musculus [McGinnis 2015]

Activators (+):
- 140fold activation through phosphorylation at Thr166; Dictyostelium discoideum [Tokumitsu 2004]
- activation of the RhoA pathway can inhibit myosin phosphatase activity, thereby enhancing the effects of the kinase-mediated phosphorylation of myosin light chain; Mus musculus, Homo sapiens, Rattus norvegicus [Borisov 2008]
- autoregulation by a pseudosubstrate mechanism, overview; Mammalia [Kemp 1994]
- electric stimulation of intact skeletal muscles activate the enzyme activity, overview; Oryctolagus cuniculus [Ryder 2007]
- enzyme MLCK210 possesses actin binding regions both in the central part of the molecule and in its N-terminal tail domain; Gallus gallus [Vilitkevich 2015]
- epilactose induces myosin light chain phosphorylation via MLCK; Rattus norvegicus [Suzuki 2010]
- kinetics of myosin light chain kinase activation of smooth muscle myosin in an in vitro model system, overview. Actin has no activating effect on the enzyme activity; Gallus gallus [Hong 2013]
- myocardin, a cardiac SAP, SAF-A/B, acinus, PIAS, domain-containing protein, is important in regulation of enzyme expression, overview, induction of enzyme expression by the thyrotroph embryonic factor binding to the the CArG box of the promoter, TEF; Mus musculus [Herring 2006]
- no activation by Ca2+ plus beta-lactoglobulin, cytochrome c, troponin C or parvalbumin; Bos taurus [Serventi 1986]
- no activation by cAMP; Dictyostelium discoideum, Oryctolagus cuniculus, Bos taurus, Sus scrofa [Tan 1990, Pires 1974, Pires 1977, Serventi 1986, Higashi 1983]
- no activation by cGMP; Dictyostelium discoideum [Tan 1990]
- no activation by mild proteolysis; Bos taurus [Walsh 1979]
- no activation by phosphatidylserine; Sus scrofa [Higashi 1983]
- oxidized low density lipoprotein induces the enzyme expression and activation in umbilical vein endothelial cells, which is inhibited by melatonin and PD98059; Homo sapiens [Zhu 2008]
- oxytoxin and phorbol ester do not affect the enzyme activity; Gallus gallus [Nakamura 2008]
- pp60src- or c-Abl-mediated phosphorylation of nmMLCK at Y464 and Y471 increases MLC kinase activity; Homo sapiens [Shen 2015]
- the endothelial isozyme EC MLCK contains a unique N-terminal sequence which is a target for upregulation by signaling cascade components such as p60src; Homo sapiens [Wadgaonkar 2005b]
- the enzyme is activated by phosphorylation through mitogen activated protein kinase MAPK; Mus musculus [Deng 2005]
- treatment with pentoxifylline attenuates activation of MLCK likely through its ability to decrease local tumor necrosis factor-alpha synthesis and nucleat factor kappaB activation after burn; Mus musculus [Costantini 2009]
- tumor necrosis factor-alpha induces enzyme activity in vivo; Bos taurus [Behling-Kelly 2007]
- autophosphorylation (activation); Dictyostelium discoideum [Tan 1990]
- autophosphorylation (no activation); Sus scrofa, Limulus sp. [Higashi 1983, Sellers 1984]
- Calmodulin; Mus musculus, Ovis aries, Homo sapiens [Reynoso 2007, Injeti 2008, Burbank 2016, Kamikubo 2020]
- Calmodulin (a calmodulin-sensitive MLCK isozyme); Oryctolagus cuniculus [Ryder 2007]
- Calmodulin (activates, dependent on); Homo sapiens [Shimizu 2006]
- Calmodulin (dependent on); Mus musculus, Gallus gallus, Rattus norvegicus, Homo sapiens [Horman 2008, Feighery 2008, Vilitkevich 2015, Hong 2013, Alcala 2016, Martinsen 2014, Hong 2015, Li 2016, Taniguchi 2015]
- Calmodulin (dependent on, antagonizes the binding to actin); Gallus gallus [Nakamura 2008]
- Calmodulin (dependent on, antagonizes the binding to actin, residues 26-41 of MLCK act as a CaM-binding region that regulates the binding of MLCK to actin, Ca/CaM is also binds at the Ala796-Ser815 sequence to regulate the kinase activity MLCK); Bos taurus [Nakamura 2008]
- Calmodulin (required); Homo sapiens, Rattus norvegicus, Mus musculus [Zhu 2008, Fajmut 2008, McGinnis 2015, Chen 2014]
- Calmodulin (the enzyme is dependent on Ca2+ and calmodulin); Mus musculus [Mizuno 2008]
- calyculin A (calyculin A increased papillary muscle MLC2v phosphorylation to a similar extent in both strains but increased the phenylephrine-induced inotropic response only in C57BL/6N); Mus musculus [Taniguchi 2015]
- eotaxin (activates the enzyme 4fold, induces enzyme phosphorylation); Homo sapiens [Adachi 2003]
- F-actin (binding via the DFRXXL motifs in the N-terminal region of isozymes S-MLCK and L-MLCK, the latter also uses the six Ig-like modules in its N-terminal extension for binding, the first two of which are minimally required for microfilament binding, overview); Oryctolagus cuniculus [Yang 2006]
- interleukin 1 (i.e IL-1, activates enzyme activity in endothelial cells); Homo sapiens [Afonso 2007]
- isoprenaline (80% activation at up to 0.01 mM); Homo sapiens [Grimm 2005]
- methylcellulose (enhances the rate of MLCK-induced phosphorylation of smooth muscle myosin and MLCK-induced mechanical activation of smooth muscle myosin to move actin filaments); Gallus gallus [Hong 2013]
- phenylephrine (80% activation at up to 0.1 mM); Homo sapiens [Grimm 2005]
- phosphorylation (activation, smooth muscle enzyme, not bovine cardiac enzyme); Bos taurus [Walsh 1979]
- phosphorylation (no activation); Limulus sp. [Sellers 1984]
- thrombin (stimulates endothelial isozyme activity in endothelium, and increases EC MLCK interaction with macrophage migration inhibition factor MIF); Homo sapiens [Wadgaonkar 2005b]
- TNFalpha (stimulates endothelial isozyme activity in endothelium, and increases EC MLCK interaction with macrophage migration inhibition factor MIF); Homo sapiens [Wadgaonkar 2005b]
- tumor necrosis factor-alpha; Mus musculus [Costantini 2009]
- tumor necrosis factor-alpha (i.e TNF-alpha, activates enzyme activity in endothelial cells); Homo sapiens [Afonso 2007]
- tumor necrosis factor-like 1A; Homo sapiens [Pai 2020]

References:
[Kemp 1994] Kemp, B.E.; Parker, M.W.; Hu, S.; Tiganis, T.; House, C. Substrate and pseudosubstrate interactions with protein kinases: determinants of specificity (1994), Trends Biochem. Sci., 19, 440-444.
[Kemp 1991] Kemp, B.E.; Pearson, R.B.; House, M. Pseudosubstrate-based peptide inhibitors (1991), Methods Enzymol., 201, 287-304.
[Herring 1990] Herring, B.P.; Stull, J.T.; Gallagher, P.J. Domain characterization of rabbit skeletal muscle myosin light chain kinase (1990), J. Biol. Chem., 265, 1724-1730.
[Takio 1985] Takio, K.; Blumenthal, D.K.; Edelman, A.M.; Walsh, K.A.; Krebs, E.G.; Titani, K. Amino acid sequence of an active fragment of rabbit skeletal muscle myosin light chain kinase (1985), Biochemistry, 24, 6028-6037.
[Collinge 1992] Collinge, M.; Matrisian, P.E.; Zimmer, W.E.; Shattuck, R.L.; Lukas, T.J.; Van Eldik, L.J.; Watterson, D.M. Structure and expression of a calcium-binding protein gene contained within a calmodulin-regulated protein kinase gene (1992), Mol. Cell. Biol., 12, 2359-2371.
[Tan 1990] Tan, J.L.; Spudich, J.A. Dictyostelium myosin light chain kinase. Purification and characterization (1990), J. Biol. Chem., 265, 13818-13824.
[Gallagher 1991a] Gallagher, P.J.; Herring, B.P.; Griffin, S.A.; Stull, J.T. Molecular characterization of a mammalian smooth muscle myosin light chain kinase [published erratum appears in J Biol Chem 1992 May 5;267(13):9450] (1991), J. Biol. Chem., 266, 23936-23944.
[Pires 1974] Pires, E.; Perry, S.V.; Thomas, M.A.W. Myosin light-chain kinase, a new enzyme from striated muscle (1974), FEBS Lett., 41, 292-296.
[Pires 1977] Pires, E.M.V.; Perry, S.V. Purification and properties of myosin light-chain kinase from fast skeletal muscle (1977), Biochem. J., 167, 137-146.
[Nagamoto 1984] Nagamoto, H.; Yagi, K. Properties of myosin light chain kinase prepared from rabbit skeletal muscle by an improved method (1984), J. Biochem., 95, 1119-1130.
[Hathaway 1979] Hathaway, D.R.; Adelstein, R.S. Human platelet myosin light chain kinase requires the calcium-binding protein calmodulin for activity (1979), Proc. Natl. Acad. Sci. USA, 76, 1653-1657.
[Serventi 1986] Serventi, I.M.; Coffee, C.J. Characterization of myosin light-chain kinase from bovine adrenal medulla (1986), Arch. Biochem. Biophys., 245, 379-388.
[Walsh 1982] Walsh, M.P.; Hinkins, S.; Flink, I.L.; Hartshorne, D.J. Bovine stomach myosin light chain kinase: purification, characterization, and comparison with the turkey gizzard enzyme (1982), Biochemistry, 21, 6890-6896.
[Walsh 1979] Walsh, M.P.; Vallet, B.; Autric, F.; Demaille, J.G. Purification and characterization of bovine cardiac calmodulin-dependent myosin light chain kinase (1979), J. Biol. Chem., 254, 12136-12144.
[Wolf 1980] Wolf, H.; Hofmann, F. Purification of myosin light chain kinase from bovine cardiac muscle (1980), Proc. Natl. Acad. Sci. USA, 77, 5852-5855.
[Bartelt 1987] Bartelt, D.C.; Moroney, S.; Wolff, D.J. Purification, characterization and substrate specificity of calmodulin-dependent myosin light-chain kinase from bovine brain (1987), Biochem. J., 247, 747-756.
[Yamazaki 1987] Yamazaki, K.; Itoh, K.; Sobue, K.; Mori, T.; Shibata, N. Purification of caldesmon and myosin light chain (MLC) kinase from arterial smooth muscle: comparisons with gizzard caldesmon and MLC kinase (1987), J. Biochem., 101, 1-9.
[Rogers 1989] Rogers, J.C.; Williams, D.L. Kaempferol inhibits myosin light chain kinase (1989), Biochem. Biophys. Res. Commun., 164, 419-425.
[Pato 1991] Pato, M.D.; Lye, S.J.; Kerc, E. Purification and characterization of pregnant sheep myometrium myosin light chain kinase (1991), Arch. Biochem. Biophys., 287, 24-32.
[Higashi 1983] Higashi, K.; Fukunaga, K.; Matsui, K.; Maeyama, M.; Miyamoto, E. Purification and characterization of myosin light-chain kinase from porcine myometrium and its phosphorylation and modulation by cyclic AMP-dependent protein kinase (1983), Biochim. Biophys. Acta, 747, 232-240.
[Bissonnette 1989] Bissonnette, M.; Kuhn, D.; de Lanerolle, P. Purification and characterization of myosin light-chain kinase from the rat pancreas (1989), Biochem. J., 258, 739-747.
[Jinsart 1992] Jinsart, W.; Ternai, B.; Polya, G.M. Inhibition of myosin light chain kinase, cAMP-dependent protein kinase, protein kinase C and of plant Ca(2+)-dependent protein kinase by anthraquinones (1992), Biol. Chem. Hoppe-Seyler, 373, 903-910.
[Adelstein 1981] Adelstein, R.S.; Klee, C.B. Purification and characterization of smooth muscle myosin light chain kinase (1981), J. Biol. Chem., 256, 7501-7509.
[Adelstein 1982] Adelstein, R.S.; Klee, C.B. Purification of smooth muscle myosin light-chain kinase (1982), Methods Enzymol., 85, 298-308.
[Conti 1991] Conti, M.A.; Adelstein, R.S. Purification and properties of myosin light chain kinases (1991), Methods Enzymol., 196, 34-47.
[Nunnally 1985] Nunnally, M.H.; Rybicki, S.B.; Stull, J.T. Characterization of chicken skeletal muscle myosin light chain kinase. Evidence for muscle-specific isozymes (1985), J. Biol. Chem., 260, 1020-1026.
[Leachman 1992] Leachman, S.A.; Gallagher, P.J.; Herring, B.P.; McPhaul, M.J.; Stull, J.T. Biochemical properties of chimeric skeletal and smooth muscle myosin light chain kinases (1992), J. Biol. Chem., 267, 4930-4938.
[Bailin 1984] Bailin, G. Structure and function of a calmodulin-dependent smooth muscle myosin light chain kinase (1984), Experientia, 40, 1185-1188.
[Sellers 1984] Sellers, J.R.; Harvey, E.V. Purification of myosin light chain kinase from Limulus muscle (1984), Biochemistry, 23, 5821-5826.
[Ikebe 1992] Ikebe, M.; Reardon, S.; Fay, F.S. Primary structure required for the inhibition of smooth muscle myosin light chain kinase (1992), FEBS Lett., 312, 245-248.
[Jinsart 1991a] Jinsart, W.; Ternai, B.; Polya, G.M. Inhibition of wheat embryo calcium-dependent protein kinase and avian myosin light chain kinase by flavonoids and related compounds (1991), Biol. Chem. Hoppe-Seyler, 372, 819-827.
[Nakanishi 1992] Nakanishi, S.; Kakita, S.; Takahashi, I.; Kawahara, K.; Tsukada, E.; Sano, T.; Yamada, K.; Yoshida, M.; Kase, H.; Matsuda, Y.; Hashimoto, Y.; Nonomura, Y. Wortmannin, a microbial product inhibitor of myosin light chain kinase (1992), J. Biol. Chem., 267, 2157-2163.
[Kigoshi 1990] Kigoshi, T.; Uchida, K.; Kaneko, M.; Iwasaki, R.; Nakano, S.; Azukizawa, S.; Morimoto, S. Direct inhibition of smooth muscle myosin light chain kinase by arachidonic acid in a purified system (1990), Biochem. Biophys. Res. Commun., 171, 369-374.
[Higashihara 1989] Higashihara, M. Inhibition of myosin light chain kinase by amiloride (1989), Biochem. Biophys. Res. Commun., 162, 1253-1259.
[Nakanishi 1989] Nakanishi, S.; Ando, K.; Kawamoto, I.; Matsuda, Y. MS-347a, a new inhibitor of myosin light chain kinase from Aspergillus sp. KY52178 (1989), J. Antibiot., 46, 1775-1781.
[Jinsart 1991b] Jinsart, W.; Ternai, B.; Polya, G.M. Inhibition and activation of wheat embryo calcium-dependent protein kinase and inhibition of avian myosin light chain kinase by long chain aliphatic amphiphiles (1991), Plant Sci., 78, 165-175.
[Stull 1986] Stull, J.T.; Nunnally, M.H.; Michnoff, C.H in Calmoduline-dependent protein kinases (1986), The Enzymes, 3rd. Ed. (Boyer, P. D. , Krebs, E. G. , eds. ), 17, 113-166.
[Okagaki 1999a] Okagaki, T.; Ye, L.H.; Samizo, K.; Tanaka, T.; Kohama, K. Inhibitory effect of the catalytic domain of myosin light chain kinase on actin-myosin interaction: insight into the mode of inhibition (1999), J. Biochem., 125, 1055-1060.
[Okagaki 1999b] Okagaki, T.; Hayakawa, K.; Samizo, K.; Kohama, K. Inhibition of the ATP-dependent interaction of actin and myosin by the catalytic domain of the myosin light chain kinase of smooth muscle: possible involvement in smooth muscle relaxation (1999), J. Biochem., 125, 619-626.
[Hayakawa 1999] Hayakawa, K.; Okagaki, T.; Ye, L.H.; Samizo, K.; Higashi-Fujime, S.; Takagi, T.; Kohama, K. Characterization of the myosin light chain kinase from smooth muscle as an actin-binding protein that assembles actin filaments in vitro (1999), Biochim. Biophys. Acta, 1450, 12-24.
[Sobieszek 1997a] Sobieszek, A.; Andruchov, O.Y.; Nieznanski, K. Kinase-related protein (telokin) is phosphorylated by smooth-muscle myosin light-chain kinase and modulates the kinase activity (1997), Biochem. J., 328, 425-430.
[Edwards 1998] Edwards, R.A.; Walsh, M.P.; Sutherland, C.; Vogel, H.J. Activation of calcineurin and smooth muscle myosin light chain kinase by Met-to-Leu mutants of calmodulin (1998), Biochem. J., 331, 149-152.
[Toeroek 1998] Toeroek, K.; Cowley, D.J.; Brandmeier, B.D.; Howell, S.; Aitken, A.; Trentham, D.R. Inhibition of calmodulin-activated smooth-muscle myosin light-chain kinase by calmodulin-binding peptides and fluorescent (phosphodiesterase-activating) calmodulin derivatives (1998), Biochemistry, 37, 6188-6198.
[Lin 1999] Lin, P.; Luby-Phelps, K.; Stull, J.T. Properties of filament-bound myosin light chain kinase (1999), J. Biol. Chem., 274, 5987-5994.
[Gao 2003] Gao, Y.; Kawano, K.; Yoshiyama, S.; Kawamichi, H.; Wang, X.; Nakamura, A.; Kohama, K. Myosin light chain kinase stimulates smooth muscle myosin ATPase activity by binding to the myosin heads without phosphorylating the myosin light chain (2003), Biochem. Biophys. Res. Commun., 305, 16-21.
[Grimm 2005] Grimm, M.; Haas, P.; Willipinski-Stapelfeldt, B.; Zimmermann, W.H.; Rau, T.; Pantel, K.; Weyand, M.; Eschenhagen, T. Key role of myosin light chain (MLC) kinase-mediated MLC2a phosphorylation in the alpha 1-adrenergic positive inotropic effect in human atrium (2005), Cardiovasc. Res., 65, 211-220.
[Deng 2005] Deng, M.; Williams, C.J.; Schultz, R.M. Role of MAP kinase and myosin light chain kinase in chromosome-induced development of mouse egg polarity (2005), Dev. Biol., 278, 358-366.
[Dulyaninova 2004] Dulyaninova, N.G.; Bresnick, A.R. The long myosin light chain kinase is differentially phosphorylated during interphase and mitosis (2004), Exp. Cell Res., 299, 303-314.
[Geguchadze 2004] Geguchadze, R.; Zhi, G.; Lau, K.S.; Isotani, E.; Persechini, A.; Kamm, K.E.; Stull, J.T. Quantitative measurements of Ca(2+)/calmodulin binding and activation of myosin light chain kinase in cells (2004), FEBS Lett., 557, 121-124.
[Adachi 2003] Adachi, T.; Stafford, S.; Kayaba, H.; Chihara, J.; Alam, R. Myosin light chain kinase mediates eosinophil chemotaxis in a mitogen-activated protein kinase-dependent manner (2003), J. Allergy Clin. Immunol., 111, 113-116.
[Tokumitsu 2004] Tokumitsu, H.; Hatano, N.; Inuzuka, H.; Ishikawa, Y.; Uyeda, T.Q.; Smith, J.L.; Kobayashi, R. Regulatory mechanism of Dictyostelium myosin light chain kinase A (2004), J. Biol. Chem., 279, 42-50.
[Wadgaonkar 2005b] Wadgaonkar, R.; Dudek, S.M.; Zaiman, A.L.; Linz-McGillem, L.; Verin, A.D.; Nurmukhambetova, S.; Romer, L.H.; Garcia, J.G. Intracellular interaction of myosin light chain kinase with macrophage migration inhibition factor (MIF) in endothelium (2005), J. Cell. Biochem., 95, 849-858.
[Zhu 2003] Zhu, H.Q.; Wang, Y.; Hu, R.L.; Ren, B.; Zhou, Q.; Jiang, Z.K.; Gui, S.Y. Distribution and expression of non-muscle myosin light chain kinase in rabbit livers (2003), World J. Gastroenterol., 9, 2715-2719.
[Herring 2006] Herring, B.P.; El-Mounayri, O.; Gallagher, P.J.; Yin, F.; Zhou, J. Regulation of and telokin expression in smooth muscle tissues (2006), Am. J. Physiol., 291, C817-C827.
[Niggli 2006] Niggli, V.; Schmid, M.; Nievergelt, A. Differential roles of Rho-kinase and myosin light chain kinase in regulating shape, adhesion, and migration of HT1080 fibrosarcoma cells (2006), Biochem. Biophys. Res. Commun., 343, 602-608.
[Dudnakova 2006] Dudnakova, T.V.; Stepanova, O.V.; Dergilev, K.V.; Chadin, A.V.; Shekhonin, B.V.; Watterson, D.M.; Shirinsky, V.P. Myosin light chain kinase colocalizes with nonmuscle myosin IIB in myofibril precursors and sarcomeric Z-lines of cardiomyocytes (2006), Cell Motil. Cytoskeleton, 63, 375-383.
[Yang 2006] Yang, C.X.; Chen, H.Q.; Chen, C.; Yu, W.P.; Zhang, W.C.; Peng, Y.J.; He, W.Q.; Wei, D.M.; Gao, X.; Zhu, M.S. Microfilament-binding properties of N-terminal extension of the isoform of smooth muscle long myosin light chain kinase (2006), Cell Res., 16, 367-376.
[Behling-Kelly 2007] Behling-Kelly, E.; McClenahan, D.; Kim, K.S.; Czuprynski, C.J. Viable "Haemophilus somnus" induces myosin light-chain kinase-dependent decrease in brain endothelial cell monolayer resistance (2007), Infect. Immun., 75, 4572-4581.
[Ryder 2007] Ryder, J.W.; Lau, K.S.; Kamm, K.E.; Stull, J.T. Enhanced skeletal muscle contraction with myosin light chain phosphorylation by a calmodulin-sensing kinase (2007), J. Biol. Chem., 282, 20447-20454.
[Connell 2006] Connell, L.E.; Helfman, D.M. Myosin light chain kinase plays a role in the regulation of epithelial cell survival (2006), J. Cell Sci., 119, 2269-2281.
[Seguchi 2007] Seguchi, O.; Takashima, S.; Yamazaki, S.; Asakura, M.; Asano, Y.; Shintani, Y.; Wakeno, M.; Minamino, T.; Kondo, H.; Furukawa, H.; Nakamaru, K.; Naito, A.; Takahashi, T.; Ohtsuka, T.; Kawakami, K.; Isomura, T.; Kitamura, S.; Tomoike, H.; Mochizuki, N.; Kitakaze, M. A cardiac myosin light chain kinase regulates sarcomere assembly in the vertebrate heart (2007), J. Clin. Invest., 117, 2812-2824.
[Afonso 2007] Afonso, P.V.; Ozden, S.; Prevost, M.C.; Schmitt, C.; Seilhean, D.; Weksler, B.; Couraud, P.O.; Gessain, A.; Romero, I.A.; Ceccaldi, P.E. Human blood-brain barrier disruption by retroviral-infected lymphocytes: role of myosin light chain kinase in endothelial tight-junction disorganization (2007), J. Immunol., 179, 2576-2583.
[Tokuoka 2006] Tokuoka, H.; Goda, Y. Myosin light chain kinase is not a regulator of synaptic vesicle trafficking during repetitive exocytosis in cultured hippocampal neurons (2006), J. Neurosci., 26, 11606-11614.
[Shimizu 2006] Shimizu, S.; Yoshida, T.; Wakamori, M.; Ishii, M.; Okada, T.; Takahashi, M.; Seto, M.; Sakurada, K.; Kiuchi, Y.; Mori, Y. Ca2+-calmodulin-dependent myosin light chain kinase is essential for activation of TRPC5 channels expressed in HEK293 cells (2006), J. Physiol., 570, 219-235.
[Blair 2006] Blair, S.A.; Kane, S.V.; Clayburgh, D.R.; Turner, J.R. Epithelial myosin light chain kinase expression and activity are upregulated in inflammatory bowel disease (2006), Lab. Invest., 86, 191-201.
[Lucero 2006] Lucero, A.; Stack, C.; Bresnick, A.R.; Shuster, C.B. A global, myosin light chain kinase-dependent increase in myosin II contractility accompanies the metaphase-anaphase transition in sea urchin eggs (2006), Mol. Biol. Cell, 17, 4093-4104.
[Lamprecht 2006] Lamprecht, R.; Margulies, D.S.; Farb, C.R.; Hou, M.; Johnson, L.R.; LeDoux, J.E. Myosin light chain kinase regulates synaptic plasticity and fear learning in the lateral amygdala (2006), Neuroscience, 139, 821-829.
[Reynoso 2007] Reynoso, R.; Perrin, R.M.; Breslin, J.W.; Daines, D.A.; Watson, K.D.; Watterson, D.M.; Wu, M.H.; Yuan, S. A role for long chain myosin light chain kinase (MLCK-210) in microvascular hyperpermeability during severe burns (2007), Shock, 28, 589-595.
[Mizuno 2008] Mizuno, Y.; Isotani, E.; Huang, J.; Ding, H.; Stull, J.T.; Kamm, K.E. Myosin light chain kinase activation and calcium sensitization in smooth muscle in vivo (2008), Am. J. Physiol. Cell Physiol., 295, C358-C364.
[Injeti 2008] Injeti, E.R.; Sandoval, R.J.; Williams, J.M.; Smolensky, A.V.; Ford, L.E.; Pearce, W.J. Maximal stimulation-induced in situ myosin light chain kinase activity is upregulated in fetal compared to adult ovine carotid arteries (2008), Am. J. Physiol. Heart Circ. Physiol., 295, H2289-H2298.
[Nakamura 2008] Nakamura, A.; Xie, C.; Zhang, Y.; Gao, Y.; Wang, H.H.; Ye, L.H.; Kishi, H.; Okagaki, T.; Yoshiyama, S.; Hayakawa, K.; Ishikawa, R.; Kohama, K. Role of non-kinase activity of myosin light-chain kinase in regulating smooth muscle contraction, a review dedicated to Dr. Setsuro Ebashi (2008), Biochem. Biophys. Res. Commun., 369, 135-143.
[Zhou 2008] Zhou, X.; Liu, Y.; You, J.; Zhang, H.; Zhang, X.; Ye, L. Myosin light-chain kinase contributes to the proliferation and migration of breast cancer cells through cross-talk with activated ERK1/2 (2008), Cancer Lett., 270, 312-327.
[Chan 2008] Chan, J.Y.; Takeda, M.; Briggs, L.E.; Graham, M.L.; Lu, J.T.; Horikoshi, N.; Weinberg, E.O.; Aoki, H.; Sato, N.; Chien, K.R.; Kasahara, H. Identification of cardiac-specific myosin light chain kinase (2008), Circ. Res., 102, 571-580.
[Horman 2008] Horman, S.; Morel, N.; Vertommen, D.; Hussain, N.; Neumann, D.; Beauloye, C.; El Najjar, N.; Forcet, C.; Viollet, B.; Walsh, M.P.; Hue, L.; Rider, M.H. AMP-activated protein kinase phosphorylates and desensitizes smooth muscle myosin light chain kinase (2008), J. Biol. Chem., 283, 18505-18512.
[Borisov 2008] Borisov, A.B.; Raeker, M.O.; Russell, M.W. Developmental expression and differential cellular localization of obscurin and obscurin-associated kinase in cardiac muscle cells (2008), J. Cell. Biochem., 103, 1621-1635.
[Chilcoat 2008] Chilcoat, C.D.; Sharief, Y.; Jones, S.L. Tonic protein kinase A activity maintains inactive beta2 integrins in unstimulated neutrophils by reducing myosin light-chain phosphorylation: role of myosin light-chain kinase and Rho kinase (2008), J. Leukoc. Biol., 83, 964-971.
[Zhu 2008] Zhu, H.Q.; Cheng, X.W.; Xiao, L.L.; Jiang, Z.K.; Zhou, Q.; Gui, S.Y.; Wei, W.; Wang, Y. Melatonin prevents oxidized low-density lipoprotein-induced increase of myosin light chain kinase activation and expression in HUVEC through ERK/MAPK signal transduction (2008), J. Pineal Res., 45, 328-334.
[Fajmut 2008] Fajmut, A.; Brumen, M. MLC-kinase/phosphatase control of Ca2+ signal transduction in airway smooth muscles (2008), J. Theor. Biol., 252, 474-481.
[Feighery 2008] Feighery, L.M.; Cochrane, S.W.; Quinn, T.; Baird, A.W.; OToole, D.; Owens, S.E.; ODonoghue, D.; Mrsny, R.J.; Brayden, D.J. Myosin light chain kinase inhibition: correction of increased intestinal epithelial permeability in vitro (2008), Pharm. Res., 25, 1377-1386.
[Takashima 2009] Takashima, S. Phosphorylation of myosin regulatory light chain by myosin light chain kinase, and muscle contraction (2009), Circ. J., 73, 208-213.
[Xie 2009] Xie, C.; Zhang, Y.; Wang, H.H.; Matsumoto, A.; Nakamura, A.; Ishikawa, R.; Yoshiyama, S.; Hayakawa, K.; Kohama, K.; Gao, Y. Calcium regulation of non-kinase and kinase activities of recombinant myosin light-chain kinase and its mutants (2009), IUBMB Life, 61, 1092-1098.
[Suzuki 2010] Suzuki, T.; Nishimukai, M.; Takechi, M.; Taguchi, H.; Hamada, S.; Yokota, A.; Ito, S.; Hara, H.; Matsui, H. The nondigestible disaccharide epilactose increases paracellular Ca absorption via Rho-associated kinase- and myosin light chain kinase-dependent mechanisms in rat small intestines (2010), J. Agric. Food Chem., 58, 1927-1932.
[Zhang 2010] Zhang, W.C.; Peng, Y.J.; Zhang, G.S.; He, W.Q.; Qiao, Y.N.; Dong, Y.Y.; Gao, Y.Q.; Chen, C.; Zhang, C.H.; Li, W.; Shen, H.H.; Ning, W.; Kamm, K.E.; Stull, J.T.; Gao, X.; Zhu, M.S. Myosin light chain kinase is necessary for tonic airway smooth muscle contraction (2010), J. Biol. Chem., 285, 5522-5531.
[Raina 2009] Raina, H.; Zacharia, J.; Li, M.; Wier, W.G. Activation by Ca2+/calmodulin of an exogenous myosin light chain kinase in mouse arteries (2009), J. Physiol., 587, 2599-2612.
[Costantini 2009] Costantini, T.W.; Loomis, W.H.; Putnam, J.G.; Kroll, L.; Eliceiri, B.P.; Baird, A.; Bansal, V.; Coimbra, R. Pentoxifylline modulates intestinal tight junction signaling after burn injury: effects on myosin light chain kinase (2009), J. Trauma, 66, 17-24.
[Brown 2010] Brown, M.; Adyshev, D.; Bindokas, V.; Moitra, J.; Garcia, J.G.; Dudek, S.M. Quantitative distribution and colocalization of non-muscle myosin light chain kinase isoforms and cortactin in human lung endothelium (2010), Microvasc. Res., 80, 75-88.
[Shin 2009] Shin, D.H.; Chun, Y.S.; Lee, K.H.; Shin, H.W.; Park, J.W. Arrest defective-1 controls tumor cell behavior by acetylating myosin light chain kinase (2009), PLoS ONE, 4, e7451.
[Vilitkevich 2015] Vilitkevich, E.L.; Khapchaev, A.Y.; Kudryashov, D.S.; Nikashin, A.V.; Schavocky, J.P.; Lukas, T.J.; Watterson, D.M.; Shirinsky, V.P. Phosphorylation regulates interaction of 210-kDa myosin light chain kinase N-terminal domain with actin cytoskeleton (2015), Biochemistry (Moscow), 80, 1288-1297.
[Hong 2013] Hong, F.; Facemyer, K.C.; Carter, M.S.; Jackson, d.e.l..R.; Haldeman, B.D.; Ruana, N.; Sutherland, C.; Walsh, M.P.; Cremo, C.R.; Baker, J.E. Kinetics of myosin light chain kinase activation of smooth muscle myosin in an in vitro model system (2013), Biochemistry, 52, 8489-8500.
[McGinnis 2015] McGinnis, L.A.; Lee, H.J.; Robinson, D.N.; Evans, J.P. MAPK3/1 (ERK1/2) and myosin light chain kinase in mammalian eggs affect myosin-II function and regulate the metaphase II state in a calcium- and zinc-dependent manner (2015), Biol. Reprod., 92, 146.
[Alcala 2016] Alcala, D.B.; Haldeman, B.D.; Brizendine, R.K.; Krenc, A.K.; Baker, J.E.; Rock, R.S.; Cremo, C.R. Myosin light chain kinase steady-state kinetics: comparison of smooth muscle myosin II and nonmuscle myosin IIB as substrates (2016), Cell Biochem. Funct., 34, 469-474.
[Martinsen 2014] Martinsen, A.; Dessy, C.; Morel, N. Regulation of calcium channels in smooth muscle: new insights into the role of myosin light chain kinase (2014), Channels, 8, 402-413.
[Chen 2014] Chen, C.; Tao, T.; Wen, C.; He, W.Q.; Qiao, Y.N.; Gao, Y.Q.; Chen, X.; Wang, P.; Chen, C.P.; Zhao, W.; Chen, H.Q.; Ye, A.P.; Peng, Y.J.; Zhu, M.S. Myosin light chain kinase (MLCK) regulates cell migration in a myosin regulatory light chain phosphorylation-independent mechanism (2014), J. Biol. Chem., 289, 28478-28488.
[Hong 2015] Hong, F.; Brizendine, R.K.; Carter, M.S.; Alcala, D.B.; Brown, A.E.; Chattin, A.M.; Haldeman, B.D.; Walsh, M.P.; Facemyer, K.C.; Baker, J.E.; Cremo, C.R. Diffusion of myosin light chain kinase on actin: A mechanism to enhance myosin phosphorylation rates in smooth muscle (2015), J. Gen. Physiol., 146, 267-280.
[Li 2016] Li, L.; Wu, X.; Yue, H.Y.; Zhu, Y.C.; Xu, J. Myosin light chain kinase facilitates endocytosis of synaptic vesicles at hippocampal boutons (2016), J. Neurochem., 138, 60-73.
[Shen 2015] Shen, K.; Ramirez, B.; Mapes, B.; Shen, G.R.; Gokhale, V.; Brown, M.E.; Santarsiero, B.; Ishii, Y.; Dudek, S.M.; Wang, T.; Garcia, J.G. Structure-function analysis of the non-muscle myosin light chain kinase (nmMLCK) isoform by NMR spectroscopy and molecular modeling: influence of MYLK variants (2015), PLoS ONE, 10, e0130515.
[Taniguchi 2015] Taniguchi, M.; Okamoto, R.; Ito, M.; Goto, I.; Fujita, S.; Konishi, K.; Mizutani, H.; Dohi, K.; Hartshorne, D.J.; Itoh, T. New isoform of cardiac myosin light chain kinase and the role of cardiac myosin phosphorylation in alpha1-adrenoceptor mediated inotropic response (2015), PLoS ONE, 10, e0141130.
[Burbank 2016] Burbank, M.G.; Burban, A.; Sharanek, A.; Weaver, R.J.; Guguen-Guillouzo, C.; Guillouzo, A. Early alterations of bile canaliculi dynamics and the Rho kinase/myosin light chain kinase pathway are characteristics of drug-induced intrahepatic cholestasis (2016), Drug Metab. Dispos., 44, 1780-1793 .
[Pai 2020] Pai, Y.C.; Weng, L.T.; Wei, S.C.; Wu, L.L.; Shih, D.Q.; Targan, S.R.; Turner, J.R.; Yu, L.C. Gut microbial transcytosis induced by tumor necrosis factor-like 1A-dependent activation of a myosin light chain kinase splice variant contributes to inflammatory bowel disease (2020), J. Crohns Colitis, 2021, 258-272 .
[Kamikubo 2020] Kamikubo, K.; Tsukamoto, O.; Uyama-Saito, Y.; Oya, R.; Tsubota, T.; Fujino, N.; Asano, Y.; Kato, H.; Matsuoka, K.; Takashima, S. Non-radioactive in vitro cardiac myosin light chain kinase assays (2020), J. Vis. Exp., 160, e61168 .